MNXR167381: reaction in the MetaNetX namespace

Reaction: (5Z,8Z,11Z,14Z)-eicosatetraenoyl-CoA + 1-O-hexadecyl-sn-glycero-3-phosphocholine = 1-O-hexadecyl-2-(5Z,8Z,11Z,14Z)-eicosatetraenoyl-sn-glycero-3-phosphocholine + CoA
Mass and charge balanced.
Compounds:
- (5Z,8Z,11Z,14Z)-eicosatetraenoyl-CoA (MNXM1104493; chebi:57368), C41H62N7O17P3S, charge -4, SMILES CCCCC/C=C\C/C=C\C/C=C\C/C=C\CCCC(=O)SCCNC(=O)CCNC(=O)[C@H](O)C(C)(C)COP(=O)([O-])OP(=O)([O-])OC[C@H]1O[C@@H](N2C=NC3=C2N=CN=C3N)[C@H](O)[C@@H]1OP(=O)([O-])[O-]
- 1-O-hexadecyl-sn-glycero-3-phosphocholine (MNXM60417; chebi:64496), C24H52NO6P, charge 0, SMILES CCCCCCCCCCCCCCCCOC[C@@H](O)COP(=O)([O-])OCC[N+](C)(C)C
- 1-O-hexadecyl-2-(5Z,8Z,11Z,14Z)-eicosatetraenoyl-sn-glycero-3-phosphocholine (MNXM70815; chebi:55430), C44H82NO7P, charge 0, SMILES CCCCC/C=C\C/C=C\C/C=C\C/C=C\CCCC(=O)O[C@H](COCCCCCCCCCCCCCCCC)COP(=O)([O-])OCC[N+](C)(C)C
- CoA (MNXM727276; chebi:57287), C21H32N7O16P3S, charge -4, SMILES CC(C)(COP(=O)([O-])OP(=O)([O-])OC[C@H]1O[C@@H](N2C=NC3=C2N=CN=C3N)[C@H](O)[C@@H]1OP(=O)([O-])[O-])[C@@H](O)C(=O)NCCC(=O)NCCS

The same reaction in each source database:
- Rhea 37787: 1-O-hexadecyl-sn-glycero-3-phosphocholine + (5Z,8Z,11Z,14Z)-eicosatetraenoyl-CoA = 1-O-hexadecyl-2-(5Z,8Z,11Z,14Z)-eicosatetraenoyl-sn-glycero-3-phosphocholine + CoA
